Peptidoglycan biosynthesis in Pseudomonas fluorescens (strain Pf0-1)

Class: Cell wall biogenesis

Member: D-alanine--D-alanine ligase, gene ddl (Pfl01_4671), UniProt Q3K746, EC 6.3.2.4
  2 D-alanine + ATP = D-alanyl-D-alanine + ADP + phosphate + H(+) [RHEA:11224]
  Cofactors: Mg(2+), Mn(2+)
  Location: Cytoplasm
  Function: Cell wall formation.
  Evidence for the pathway: by sequence model
Member: Phospho-N-acetylmuramoyl-pentapeptide-transferase, gene mraY (Pfl01_4676), UniProt Q3K741, EC 2.7.8.13
  UDP-N-acetyl-alpha-D-muramoyl-L-alanyl-gamma-D-glutamyl-meso-2,6-diaminopimeloyl-D-alanyl-D-alanine + di-trans,octa-cis-undecaprenyl phosphate = di-trans,octa-cis-undecaprenyl diphospho-N-acetyl-alpha-D-muramoyl-L-alanyl-D-glutamyl-meso-2,6-diaminopimeloyl-D-alanyl-D-alanine + UMP [RHEA:28386]
  Cofactors: Mg(2+)
  Location: Cell inner membrane; Multi-pass membrane protein
  Function: Catalyzes the initial step of the lipid cycle reactions in the biosynthesis of the cell wall peptidoglycan: transfers peptidoglycan precursor phospho-MurNAc-pentapeptide from UDP-MurNAc-pentapeptide onto the lipid carrier undecaprenyl phosphate, yielding undecaprenyl-pyrophosphoryl-MurNAc-pentapeptide, known as lipid I.
  Evidence for the pathway: by sequence model
Member: Biosynthetic peptidoglycan transglycosylase, gene mtgA (Pfl01_5333), UniProt Q3K584, EC 2.4.99.28
  [GlcNAc-(1->4)-Mur2Ac(oyl-L-Ala-gamma-D-Glu-L-Lys-D-Ala-D-Ala)](n)-di-trans,octa-cis-undecaprenyl diphosphate + beta-D-GlcNAc-(1->4)-Mur2Ac(oyl-L-Ala-gamma-D-Glu-L-Lys-D-Ala-D-Ala)-di-trans,octa-cis-undecaprenyl diphosphate = [GlcNAc-(1->4)-Mur2Ac(oyl-L-Ala-gamma-D-Glu-L-Lys-D-Ala-D-Ala)](n+1)-di-trans,octa-cis-undecaprenyl diphosphate + di-trans,octa-cis-undecaprenyl diphosphate + H(+) [RHEA:23708]
  Location: Cell inner membrane; Single-pass membrane protein
  Function: Peptidoglycan polymerase that catalyzes glycan chain elongation from lipid-linked precursors.
  Evidence for the pathway: by sequence model
Member: UDP-N-acetylglucosamine 1-carboxyvinyltransferase, gene murA (Pfl01_0869), UniProt Q3KHZ4, EC 2.5.1.7
  phosphoenolpyruvate + UDP-N-acetyl-alpha-D-glucosamine = UDP-N-acetyl-3-O-(1-carboxyvinyl)-alpha-D-glucosamine + phosphate [RHEA:18681]
  Location: Cytoplasm
  Function: Cell wall formation. Adds enolpyruvyl to UDP-N-acetylglucosamine.
  Evidence for the pathway: by sequence model
Member: UDP-N-acetylenolpyruvoylglucosamine reductase, gene murB (Pfl01_4171), UniProt Q3K8J6, EC 1.3.1.98
  UDP-N-acetyl-alpha-D-muramate + NADP(+) = UDP-N-acetyl-3-O-(1-carboxyvinyl)-alpha-D-glucosamine + NADPH + H(+) [RHEA:12248]
  Cofactors: FAD
  Location: Cytoplasm
  Evidence for the pathway: by sequence model
Member: UDP-N-acetylmuramate--L-alanine ligase, gene murC (Pfl01_4672), UniProt Q3K745, EC 6.3.2.8
  UDP-N-acetyl-alpha-D-muramate + L-alanine + ATP = UDP-N-acetyl-alpha-D-muramoyl-L-alanine + ADP + phosphate + H(+) [RHEA:23372]
  Location: Cytoplasm
  Function: Cell wall formation.
  Evidence for the pathway: by sequence model
Member: UDP-N-acetylmuramoylalanine--D-glutamate ligase, gene murD (Pfl01_4675), UniProt Q3K742, EC 6.3.2.9
  UDP-N-acetyl-alpha-D-muramoyl-L-alanine + D-glutamate + ATP = UDP-N-acetyl-alpha-D-muramoyl-L-alanyl-D-glutamate + ADP + phosphate + H(+) [RHEA:16429]
  Location: Cytoplasm
  Function: Cell wall formation. Catalyzes the addition of glutamate to the nucleotide precursor UDP-N-acetylmuramoyl-L-alanine (UMA).
  Evidence for the pathway: by sequence model
Member: UDP-N-acetylglucosamine--N-acetylmuramyl-(pentapeptide) pyrophosphoryl-undecaprenol N-acetylglucosamine transferase, gene murG (Pfl01_4673), UniProt Q3K744, EC 2.4.1.227
  di-trans,octa-cis-undecaprenyl diphospho-N-acetyl-alpha-D-muramoyl-L-alanyl-D-glutamyl-meso-2,6-diaminopimeloyl-D-alanyl-D-alanine + UDP-N-acetyl-alpha-D-glucosamine = di-trans,octa-cis-undecaprenyl diphospho-[N-acetyl-alpha-D-glucosaminyl-(1->4)]-N-acetyl-alpha-D-muramoyl-L-alanyl-D-glutamyl-meso-2,6-diaminopimeloyl-D-alanyl-D-alanine + UDP + H(+) [RHEA:31227]
  Location: Cell inner membrane; Peripheral membrane protein; Cytoplasmic side
  Evidence for the pathway: by sequence model
